Organism: Homo sapiens

Regulation collected from pathway and interaction resources:
- Signalling regulators without a cited paper, each activates [this gene product]: NFIA, NFIB, NFIC, NFIX, SSB [Wang]
- Binding partners, no direction known: POLR2E [HINT, Wang; PMID 33558764, 33961781, 35271311]; POLR2F [HINT, Wang; PMID 26496610, 33335104, 33558764, 33558766, 33674783, 33961781, 34675218, 35271311, 37165065]; POLR2H [HINT, Wang; PMID 33335104, 33558764, 33558766, 33674783, 34675218, 35271311, 37165065]; POLR2K [HINT, Wang; PMID 33335104, 33558764, 33558766, 33674783, 34675218, 35271311, 37165065]; POLR2L [HINT, Wang; PMID 33335104, 33558764, 33558766, 33674783, 33961781, 34675218, 35271311, 37165065]; POLR3A [HINT, Wang; PMID 33335104, 33558764, 33558766, 33674783, 34675218, 35271311, 37165065]; POLR3D [HINT, Wang; PMID 33335104, 33558764, 33558766, 33674783, 33961781, 34675218, 35271311, 37165065]; POLR3E [HINT, Wang; PMID 26496610, 33335104, 33558764, 33558766, 33674783, 33961781, 34675218, 35271311, 37165065]; POLR3F [HINT, Wang; PMID 33674783, 35271311, 37165065]; POLR3G [HINT, InnateDB; PMID 33558766, 35271311, 19631370]; POLR3H [HINT, Wang; PMID 33335104, 33558764, 33558766, 33674783, 33961781, 34675218, 35271311, 37165065]

Intercellular roles and location: intracellular

Target: POLR3B
Identifier: Q9NW08
Protein name: DNA-directed RNA polymerase III subunit RPC2